A drug

## Properties
* Formula: C28H37ClN4O
* Exact mass: 480.2656
* Mol weight: 481.07

## Efficacy
* Antipsychotic, Neuroleptic, Dopamine D2 receptor antagonist

## Targets
* DRD2

## Pathways of the targets
* Neuroactive ligand-receptor interaction (hsa04080)
* Gap junction (hsa04540)

## Interactions
* Drug interaction

## Class
* Neuropsychiatric agent
* DG01478  Dopamine antagonist
* DG01474  Dopamine D2-receptor antagonist
* DG03200  Antipsychotic agent
* DG01942  Iminobenzyl antipsychotic

This drug is Clocapramine (INN).
KEGG drug D07718

## Classification
* Drug groups > Neuropsychiatric agent > DG01478  Dopamine antagonist > DG01474  Dopamine D2-receptor antagonist > DG01313  Clocapramine
* Drug groups > Neuropsychiatric agent > DG03200  Antipsychotic agent > DG01942  Iminobenzyl antipsychotic > DG01313  Clocapramine
* Target-based classification of drugs > G Protein-coupled receptors > Rhodopsin family > Dopamine > DRD2

## Comment
* Iminodibenzyl derivative
* Chemical structure group: DG01313
* Product (DG01313): D02371<JP>

## Cross-references
* CAS: 47739-98-0
* PubChem: 51092014
* LigandBox: D07718
* J-GLOBAL: J10.005F
